Putative type II secretion system protein I (gspI, b3330, UniProt P45760)

Organism: Escherichia coli K-12 MG1655
General function: protein secretion by the type II secretion system
Specific function: Involved in a type II secretion system (T2SS, formerly general secretion pathway, GSP) for the export of proteins.

Pathways:
Operon: General Secretory pathway (PW000992)

Gene Ontology:
Function: protein secretion by the type II secretion system; protein transporter activity; type II protein secretion system complex